neopentalenoketolactone and pentalenate biosynthesis (MetaCyc pathway; reactions matched in BKMS-react)

1. (2E,6E)-farnesyl diphosphate = pentalenene + diphosphate
   enzyme: pentalenene synthase (EC 4.2.3.7)
   note: natural substrates
   ids: KEGG R02305; MetaCyc PENTALENENE-SYNTHASE-RXN; BRENDA BR48354
2. pentalenene + 2 reduced ferredoxin [iron-sulfur] cluster + 2 H+ + O2 = pentalen-13-ol + 2 oxidized ferredoxin [iron-sulfur] cluster + H2O
   enzyme: pentalenene oxygenase (EC 1.14.15.32); no enzyme assigned
   note: A heme-thiolate protein (P-450). The enzyme is involved in the biosynthesis of |FRAME: CPD-13619| and related antibiotics.; natural substrates, generic, protein
   ids: MetaCyc RXN-12649; BRENDA BR49820
3. pentalen-13-ol + 2 reduced ferredoxin [iron-sulfur] cluster + 2 H+ + O2 = pentalen-13-al + 2 oxidized ferredoxin [iron-sulfur] cluster + 2 H2O
   enzyme: no enzyme assigned; pentalenene oxygenase (EC 1.14.15.32)
   note: A heme-thiolate protein (P-450). The enzyme is involved in the biosynthesis of |FRAME: CPD-13619| and related antibiotics.; natural substrates, generic, protein
   ids: MetaCyc RXN-12650; BRENDA BR49821
4. pentalen-13-al + reduced ferredoxin [iron-sulfur] cluster + dioxygen + H+ = 1-deoxypentalenate + oxidized ferredoxin [iron-sulfur] cluster + H2O
   enzyme:  (EC 1.14.15)
   note: natural substrates, generic, protein
   ids: MetaCyc RXN-12652
5. 1-deoxypentalenate + 2-oxoglutarate + O2 = 1-deoxy-11beta-hydroxypentalenate + succinate + CO2
   enzyme: 1-deoxypentalenic acid 11beta-hydroxylase (EC 1.14.11.35)
   note: natural substrates
   ids: MetaCyc RXN-12651; BRENDA BR50257
6. neopentalenolactone D + dioxygen + 2-oxoglutarate = neopentalenolactone E + succinate + CO2 + H2O
   enzyme:  (EC 1.14.20)
   note: natural substrates
   ids: MetaCyc RXN-12662
7. neopentalenolactone E + dioxygen + 2-oxoglutarate = neopentalenolactone F + succinate + CO2
   enzyme:  (EC 1.14.11)
   note: natural substrates
   ids: MetaCyc RXN-12663
8. 1-deoxypentalenate + reduced ferredoxin + O2 = pentalenate + oxidized ferredoxin + H2O
   enzyme: pentalenic acid synthase (EC 1.14.15.11)
   note: natural substrates, generic, protein
   ids: MetaCyc RXNMETA-12666; BRENDA BR50267
9. 1-deoxy-11beta-hydroxypentalenate + NAD+ = 1-deoxy-11-oxopentalenate + NADH + H+
   enzyme: 1-deoxy-11beta-hydroxypentalenate dehydrogenase (EC 1.1.1.340)
   note: natural substrates
   ids: MetaCyc RXN-12658; BRENDA BR50233
10. neopentalenolactone F = neopentalenoketolactone
   enzyme: no enzyme assigned
   note: The nature of the conversion of |FRAME: CPD-13620| to |FRAME: CPD-13619| is still not known.; natural substrates
   ids: MetaCyc RXN-12664
11. 1-deoxy-11-oxopentalenate + NADPH + H+ + O2 = neopentalenolactone D + NADP+ + H2O
   enzyme: neopentalenolactone D synthase (EC 1.14.13.171)
   note: natural substrates
   ids: MetaCyc RXN-12661; BRENDA BR50266
Gene names in square brackets are Swiss-Prot proteins with that EC number.